Pathway figure: The framework used in this work to explore how new traits evolved across yeast subphylum by combining systematic evolution analysis with the metabolic network reconstruction and simulation
Paper: Yeast metabolic innovations emerged via expanded metabolic network and gene positive selection. Hongzhong Lu, et al. Mol Syst Biol. 2021 Oct;17(10):e10427. PMC8532513, F1

Caption: AReconstruction of 343 species‐specific GEMs by leveraging the pan‐GEM expanded from the S. cerevisiae GEM Yeast8 (left); and different kinds of sequence‐based evolution analysis conducted in this work (right). During the evolution analysis, the gene ortholog group, protein 3D structure data and functional site annotation (blue part) were used as the basis for other more in‐depth calculations (red part).BPotential mechanisms underlying trait diversity of yeast. Pathway expansion by distinct enzymes could enable novel substrate utilization. Divergent sequence evolution could further change the specialty of enzymes by increasing its activity. Lastly, long‐term site‐wise selection will fix useful mutations to increase the cellular fitness under specific niches.CVarious trait data collected for yeast species, including the ability to grow on 32 carbon and nitrogen sources, and the complex traits of thermotolerance and Crabtree effect. All the trait data could be found in Dataset .
